Reelin signaling pathway in the developing cortex
Reelin and Neuropsychiatric Disorders. Kazuhiro Ishii, et al. Front Cell Neurosci. 2016;10:229. PMC5067484, F1

Reelin signaling pathway in the developing cortex. The Reelin protein binds to very-low-density lipoprotein receptor (VLDLR) and apolipoprotein E receptor 2 (ApoER2). Then, Dab1 is phosphorylated by the Src-family tyrosine kinases (SFKs). Phosphorylated Dab1 recruits downstream molecules such as Crk/CrkL, phosphatidylinositol 3-kinase (PI3K) and Nckβ. CrkL binds to C3G, an effector protein. C3G promotes the formation of Rap1-GTP, which activates cell adhesion molecules, including α5β1 integrin and N-cadherin. There are also Dab1-PI3K-mTOR, Dab1-PI3K-cofilin and Dab1-Nckβ pathways, which regulate the actin cytoskeleton relevant to dendrite formation and neuronal migration in the developing cortex.

Possible Homo sapiens genes, matched automatically to the figure's text: CDH2, VLDLR, DAB1, CRK, CRKL, GSK3B, MTOR
